4-Pyridoxolactone
KEGG compound C00971
Also called: 4-Pyridoxic acid lactone

## Properties
* Formula: C8H7NO3
* Exact mass: 165.0426
* Mol weight: 165.15

## Reactions
* Pyridoxal + NAD+ <=> 4-Pyridoxolactone + NADH + H+ (R01707, EC 1.1.1.107)
* 4-Pyridoxolactone + H2O <=> 4-Pyridoxate (R02992, EC 3.1.1.27)

## Pathways
* Vitamin B6 metabolism (map00750)
* Microbial metabolism in diverse environments (map01120)

## Cross-references
* CAS: 4753-19-9
* PubChem: 4220
* PDB-CCD: 4PL[PDBj]
* NIKKAJI: J101.559A
